Pathway figure: Comparative Genomic Analysis of Soybean Flowering Genes
Paper: Comparative Genomic Analysis of Soybean Flowering Genes. Chol-Hee Jung, et al. PLoS One. 2012;7(6):e38250. PMC3367986, F2
Candidate Homo sapiens genes, from OCR of the figure and alias matching: PRR7, PRR9, CCA1, MSI1, ELF4, PRR3, CRY1, CRY2, COP1, ELF3, PAF1, EFS, TOE1, MAF1, AGL, CIB1

Caption: Arabidopsis flowering pathway depicted by Higgins et al. (2010) was adapted for this study. Arabidopsis gene symbols are shown in upper box of each node along with the corresponding OG ID and the total number of soybean genes in the same OG. Only the soybean genes that are closer to the Arabidopsis flowering genes in each OG are listed in each node. Arabidopsis genes in grey shades are those that are not assigned with putative soybean orthologues. However, based on BLAST analysis these genes still have homologous soybean genes, the best matching soybean gene in BLAST analysis is shown below these genes. Dashed-lines were used for the arrows or T-bars that involve grey shades. Soybean genes marked with * are those that share the same clade with Arabidopsis genes but have not been investigated so far as flowering genes. OG IDs starting with ‘OG5_AT’ are arbitrarily generated in this study and do not exist in OrthoMCL 5.0 database. Other conventions are same as those used in the by Higgins et al. (2010) . Arrows show promoting effects, T-bars show repressing effects. Environmental cues are shown as lower case letters in square boxes; ‘v’ is extended cold (vernalization); ‘ld’ is long days; ‘sd’ is short days; ‘am’ is ambient (non-vernalizing) temperature. Genes are shown in italics and proteins in non-italics in ovals. ‘Pfr’ indicates Pfr phytochrome signaling. Arabidopsis genes assigned to specific pathways are color-coded (photoperiod pathway in green, vernalization in blue and autonomous pathway in purple). Flowering pathway integrators are shown in red. Triple headed arrows indicate activation by red or blue light.
